Regulon: NtrC regulon
Species: Vibrio angustum S14
Database: RegPrecise 3
Biological process: Nitrogen assimilation
Effector: Phosphorylated NtrB, signal histidine kinase
Regulator family: Fis
Regulator locus tag: VAS14_22974
Regulog: NtrC - Vibrionales
Regulator type: Transcription factor
Regulation mode: activator (repressor)
Size: 5 genes in 3 operons
Method: comparative genomics reconstruction; positions are relative to the first gene's start codon

Regulated operons:
- ntrB-ntrC. Site: TGCACCAATTTGGTGCG at -70 (score 5.8). Genes: ntrB (VAS14_22979): Nitrogen regulation protein NR(II) (EC 2.7.3.-); ntrC (VAS14_22974): Nitrogen regulation protein NR(I), Fis family.
- glnK-amtB. Site: TGCACTGTGATGGTGCA at -142 (score 5.4). Genes: glnK (VAS14_20021): Nitrogen regulatory protein P-II; amtB (VAS14_20026): Ammonium transporter.
- glnA. Site: TGCACCAAAGCAGTGCA at -202 (score 5.1). Genes: glnA (VAS14_22994): Glutamine synthetase type I (EC 6.3.1.2).
